# CDK14
Type: protein
Organism: Homo sapiens
Identifier: O94921
Protein name: Cyclin-dependent kinase 14

Curated causal relations that act on it:
CCNY (Cyclin-Y) up-regulates CDK14 by binding.
  Evidence (PMID 20059949; Homo sapiens): L63 and its vertebrate homolog pftk are regulated by the membrane tethered g2/m cyclin, cyclin y, which mediates binding to and phosphorylation of lrp6.